APQ12 (SGD:S000001302)
Organism: Saccharomyces cerevisiae S288C
Type: Gene Ontology causal activity model

Annotated activities:
- APQ12 acts in nuclear envelope organization [PMID 20016074]
- APQ12 has no recorded molecular function [GO_REF:0000015]
- APQ12 acts causally upstream of or within nuclear pore complex assembly [PMID 17724120]
- APQ12 acts in lipid homeostasis [PMID 20016074]
Other statements:
- APQ12 (located in endoplasmic reticulum) [PMID 26432634]
- APQ12 (located in membrane) [PMID 17724120]
- APQ12 (located in nuclear envelope) [PMID 15273328]